Sco-GEM: Peptidoglycan biosynthesis
Organism: Streptomyces coelicolor A3(2)
1 reaction and 1 gene.
The model file names no subsystems; reactions are grouped by the subsystem or pathway that their identifiers have in BiGG, VMH, KEGG or MetaCyc, so a group may be only a fragment of its pathway.

reaction | equation | compartment | EC | gene rule | PMID
UDP-N-acetylmuramoyl-tripeptide--D-alanyl-D-alanine ligase | D-Alanyl-D-alanine + ATP + UDP-N-acetyl-alpha-D-muramoyl-L-alanyl-gamma-D-glutamyl-L-lysine => ADP + H+ + Phosphate + UDP-N-acetyl-alpha-D-muramoyl-L-alanyl-gamma-D-glutamyl-L-lysyl-D-alanyl-D-alanine | cytoplasm | 6.3.2.10 | SCO2088 | -